Pathway figure: Therapeutic potential of peptidomimetics of suppressors of cytokine signaling (SOCS) proteins in rheumatic disorders
Paper: Therapeutic potential of peptidomimetics of suppressors of cytokine signaling (SOCS) proteins in rheumatic disorders. Alessia Cugudda, et al. Front Med (Lausanne). 2025 Nov 28;12(NA). PMC12698619, F1

Caption: Schematic representation of cytokine-induced activation of the Janus Kinase (JAK)/Signal Transducer and Activator of Transcription (STAT) signaling pathway and its negative regulation by suppressors of cytokine signaling (SOCS) proteins and SOCS peptidomimetics, highlighting their potential to modulate inflammatory responses
